Sarma2012 - Interaction topologies of MAPK cascade (M3_K2_QSS_PSEQ) (BioModels MODEL1204280039)

Publication: PMID 22748295

Sarma2012 - Interaction topologies of MAPK cascade (M3_K2_QSS_PSEQ)
The paper presents the various interaction topologies between the kinases and phosphatases of MAPK cascade. They are represented as M1, M2, M3 and M4. The kinases of the cascades are MKKK, MKK and MK, and Phos1, Phos2 and Phos3 are phosphatases of the system. All three kinases in a M1 type network have specific phosphatases Phos1, Phos2 and Phos3 for the dephosphorylation process. In a M2 type system, kinases MKKK and MKK are dephosphorylated by Phos1 and MK is dephosphorylated by Phos2. The architecture of system like M3 is such that MKKK gets dephosphorylated by Phos1, whereas Phos2 dephosphorylates both MKK and MK. Finally, the MAPK cascade exhibiting more complex design of interaction such as M4 is such that MKKK and MKK are dephosphorylated by Phos1 whereas MKK and MK are dephosphorylated by Phos2. In addition, as it is plausible that the kinases can sequester their respective phosphatases by binding to them, this is considered in the design of the systems (PSEQ-sequestrated system; USEQ-Unsequestrated system). The robustness of different interaction designs of the systems is checked, considering both MichaelisMenten type kinetics (K1) and elementary mass action kinetics (K2). In the living systems, the MAPK cascade transmit both short and long duration signals where short duration signals trigger proliferation and long duration signals trigger cell differentiation. These signal variants are considered to interpret the systems behaviour. It is also tested how the robustness and signal response behaviour of K2 models are affected when K2 assumes quasi steady state (QSS). The combinations of the above variants resulted in 40 models (MODEL1204280001-40). All these 40 models are available from BioModels Database .
Models that correspond to type M4 with mass-action kinetics K2, in four condition 1) USEQ [ MODEL1204280020 - M4_K2_USEQ], 2) PSEQ [ MODEL1204280024 - M4_K2_PSEQ], 3) QSS_USEQ [ MODEL1204280036 - M4_K2_QSS_USEQ] and 4) QSS_PSEQ [ MODEL1204280040 - M4_K2_QSS_PSEQ] are available from the curated branch. The remaining 36 models can be accessed from the non-curated branch.
This model [ MODEL1204280039 - M3_K2_QSS_PSEQ] correspond to type M3 with mass action kinetics K2, in QSS (quasi steady state) and PSEQ (sequestrated ) condition. This model can accessed from the non-curated branch of BioModels Database .
This model is described in the article:
Different designs of kinase-phosphatase interactions and phosphatase sequestration shapes the robustness and signal flow in the MAPK cascade.
Sarma U, Ghosh I.
BMC Syst Biol. 2012 Jul 2;6(1):82.
Abstract:
ABSTRACT:
BACKGROUND: The three layer mitogen activated protein kinase (MAPK) signaling cascade exhibits different designs of interactions between its kinases and phosphatases. While the sequential interactions between the three kinases of the cascade are tightly preserved, the phosphatases of the cascade, such as MKP3 and PP2A, exhibit relatively diverse interactions with their substrate kinases. Additionally, the kinases of the MAPK cascade can also sequester their phosphatases. Thus, each topologically distinct interaction design of kinases and phosphatases could exhibit unique signal processing characteristics, and the presence of phosphatase sequestration may lead to further fine tuning of the propagated signal. RESULTS:
We have built four models of the MAPK cascade, each model with identical kinase-kinase interactions but unique kinases-phosphatases interactions. Our simulations unravelled that MAPK cascade's robustness to external perturbations is a function of nature of interaction between its kinases and phosphatases. The cascade's output robustness was enhanced when phosphatases were sequestrated by their target kinases. We uncovered a novel implicit/hidden negative feedback loop from the phosphatase MKP3 to its upstream kinase Raf-1, in a cascade resembling the B cell MAPK cascade. Notably, strength of the feedback loop was reciprocal to the strength of phosphatases' sequestration and stronger sequestration abolished the feedback loop completely. An experimental method to verify the presence of the feedback loop is also proposed. We further showed, when the models were activated by transient signal, memory (total time taken by the cascade output to reach its unstimulated level after removal of signal) of a cascade was determined by the specific designs of interaction among its kinases and phosphatases. CONCLUSIONS:
Differences in interaction designs among the kinases and phosphatases can differentially shape the robustness and signal response behaviour of the MAPK cascade and phosphatase sequestration dramatically enhances the robustness to perturbations in each of the cascade. An implicit negative feedback loop was uncovered from our analysis and we found that strength of the negative feedback loop is reciprocally related to the strength of phosphatase sequestration. Duration of output phosphorylation in response to a transient signal was also found to be determined by the individual cascade's kinase-phosphatase interaction design.

Compartments: compartment (size 1)

Species
- MKKK: symbol species_1; initial 300
- MKKK_P: symbol species_2; initial 0
- MKK: symbol species_3; initial 1200
- MKK_P: symbol species_4; initial 0
- MKK_PP: symbol species_5; initial 0
- MK: symbol species_6; initial 1200
- MK_P: symbol species_7; initial 0
- MK_PP: symbol species_8; initial 0
- P1: symbol species_9; initial 100
- P2: symbol species_10; initial 200
- Sig: symbol species_11; initial 20

Reactions
1. 1: MKKK => MKKK_P
   modifiers: Sig (raises the rate), MKKK
   rate = compartment_1 * function_1(species_1, parameter_1, species_11, k1)
   with k1 = 1
2. 2: MKKK_P => MKKK
   modifiers: P1 (raises the rate), MKKK, MKKK_P
   rate = compartment_1 * function_2(species_2, parameter_2, k2, species_9, species_1, parameter_11)
   with k2 = 0.086
3. 3: MKK => MKK_P
   modifiers: MKKK_P (raises the rate), MKK_P, MKK
   rate = compartment_1 * function_3(k3, species_2, species_3, parameter_3, species_4, parameter_4)
   with k3 = 0.01
4. 4: MKK_P => MKK_PP
   modifiers: MKKK_P (raises the rate), MKK (lowers the rate), MKK_P
   rate = compartment_1 * function_4(k4, species_2, species_4, parameter_4, species_3, parameter_3)
   with k4 = 15
5. 5: MKK_PP => MKK_P
   modifiers: MKK_P, MK_P (lowers the rate), MK_PP (lowers the rate), MKK (lowers the rate), MK (lowers the rate), P2 (raises the rate), MKK_PP
   rate = compartment_1 * function_5(k5, species_5, parameter_5, species_4, species_7, species_8, species_3, species_6, species_10, parameter_6, parameter_12, parameter_10, parameter_9)
   with k5 = 0.092
6. 6: MKK_P => MKK
   modifiers: MKK_PP (lowers the rate), MK_P (lowers the rate), MK_PP (lowers the rate), MKK, MK (lowers the rate), P2 (raises the rate), MKK_P
   rate = compartment_1 * function_6(k6, species_4, parameter_6, species_5, species_7, species_8, species_3, species_6, species_10, parameter_5, parameter_12, parameter_9, parameter_10)
   with k6 = 0.086
7. 7: MK => MK_P
   modifiers: MKK_PP (raises the rate), MK_P, MK
   rate = compartment_1 * function_7(k7, species_5, species_6, parameter_7, species_7, parameter_8)
   with k7 = 0.01
8. 8: MK_P => MK_PP
   modifiers: MKK_PP (raises the rate), MK (lowers the rate), MK_P
   rate = compartment_1 * function_8(k7, species_5, species_7, parameter_8, species_6, parameter_7)
   with k7 = 15
9. 9: MK_PP => MK_P
   modifiers: MKK_PP (lowers the rate), MKK_P (lowers the rate), MK_P, MKK (lowers the rate), MK (lowers the rate), P2 (raises the rate), MK_PP
   rate = compartment_1 * function_9(k9, species_8, parameter_9, species_5, species_4, species_7, species_3, species_6, species_10, parameter_5, parameter_6, parameter_12, parameter_10)
   with k9 = 0.092
10. 10: MK_P => MK
   modifiers: MKK_PP (lowers the rate), MKK_P (lowers the rate), MK_PP (lowers the rate), MK, P2 (raises the rate), MK_P
   rate = compartment_1 * function_10(k10, species_7, parameter_10, species_5, species_4, species_8, species_6, species_10, species_10, parameter_5, parameter_6, parameter_12, parameter_9)
   with k10 = 0.086

Functions
- function_10(k10, MK_P, K10, MKK_PP, MKK_P, MK_PP, MKK, MK, P2, K5, K6, Kse2, K9) = k10 * P2 * MK_P / K10 / (1 + MKK_PP / K5 + MKK_P / K6 + MKK / Kse2 + MK / Kse2 + MK_P / K10 + MK_PP / K9)
- function_3(k3, MKKK_P, MKK, K3, MKK_P, K4) = k3 * MKKK_P * MKK / K3 / (1 + MKK / K3 + MKK_P / K4)
- function_4(k4, MKKK_P, MKK_P, K4, MKK, K3) = k4 * MKKK_P * MKK_P / K4 / (1 + MKK / K3 + MKK_P / K4)
- function_1(MKKK, K1, Sig, k1) = Sig * k1 * MKKK / (K1 + MKKK)
- function_5(k5, MKK_PP, K5, MKK_P, MK_P, MK_PP, MKK, MK, P2, K6, Kse2, K10, K9) = k5 * P2 * MKK_PP / K5 / (1 + MKK_PP / K5 + MKK_P / K6 + MKK / Kse2 + MK / Kse2 + MK_P / K10 + MK_PP / K9)
- function_6(k6, MKK_P, K6, MKK_PP, MK_P, MK_PP, MKK, MK, P2, K5, Kse2, K9, K10) = k6 * P2 * MKK_P / K6 / (1 + MKK_PP / K5 + MKK_P / K6 + MKK / Kse2 + MK / Kse2 + MK_P / K9 + MK_PP / K10)
- function_2(MKKK_P, K2, k2, P1, MKKK, Kse1) = k2 * P1 * MKKK_P / K2 / (1 + MKKK_P / K2 + MKKK / Kse1)
- function_7(k7, MKK_PP, MK, K7, MK_P, K8) = k7 * MKK_PP * MK / K7 / (1 + MK / K7 + MK_P / K8)
- function_9(k9, MK_PP, K9, MKK_PP, MKK_P, MK_P, MKK, MK, P2, K5, K6, Kse2, K10) = k9 * P2 * MK_PP / K9 / (1 + MKK_PP / K5 + MKK_P / K6 + MKK / Kse2 + MK / Kse2 + MK_P / K10 + MK_PP / K9)
- function_8(k7, MKK_PP, MK_P, K8, MK, K7) = k7 * MKK_PP * MK_P / K8 / (1 + MK / K7 + MK_P / K8)

Parameters
parameter_1 (K1) = 100; parameter_2 (K2) = 54.3; parameter_3 (K3) = 50.5; parameter_4 (K4) = 500; parameter_5 (K5) = 26.2; parameter_6 (K6) = 108.6; parameter_7 (K7) = 50.5; parameter_8 (K8) = 500; parameter_9 (K9) = 24.6; parameter_10 (K10) = 108.6; parameter_11 (Kse1) = 0.06; parameter_12 (Kse2) = 0.06

Events
- event_1: when time > 60000, set species_11 = 0